Organism: Homo sapiens
Assembly: Hetero 50-mer

Components:
- RPLP1 (Large ribosomal subunit protein P1, UniProt P05386)
- RPLP2 (Large ribosomal subunit protein P2, UniProt P05387)
- RPLP0 (Large ribosomal subunit protein uL10, UniProt P05388)
- RPL35A (Large ribosomal subunit protein eL33, UniProt P18077), 1 copy
- RPL7 (Large ribosomal subunit protein uL30, UniProt P18124)
- RPL17 (Large ribosomal subunit protein uL22, UniProt P18621), 1 copy
- RPL13 (Large ribosomal subunit protein eL13, UniProt P26373), 1 copy
- RPL12 (Large ribosomal subunit protein uL11, UniProt P30050), 1 copy
- RPL9 (Large ribosomal subunit protein uL6, UniProt P32969)
- RPL4 (Large ribosomal subunit protein uL4, UniProt P36578), 1 copy
- RPL3 (Large ribosomal subunit protein uL3, UniProt P39023), 1 copy
- RPL13A (Large ribosomal subunit protein uL13, UniProt P40429), 1 copy
- RPL35 (Large ribosomal subunit protein uL29, UniProt P42766), 1 copy
- RPL27A (Large ribosomal subunit protein uL15, UniProt P46776), 1 copy
- RPL5 (Large ribosomal subunit protein uL18, UniProt P46777), 1 copy
- RPL21 (Large ribosomal subunit protein eL21, UniProt P46778), 1 copy
- RPL28 (Large ribosomal subunit protein eL28, UniProt P46779), 1 copy
- RPL29 (Large ribosomal subunit protein eL29, UniProt P47914), 1 copy
- RPL34 (Large ribosomal subunit protein eL34, UniProt P49207), 1 copy
- RPL14 (Large ribosomal subunit protein eL14, UniProt P50914), 1 copy
- RPL15 (Large ribosomal subunit protein eL15, UniProt P61313), 1 copy
- RPL27 (Large ribosomal subunit protein eL27, UniProt P61353), 1 copy
- RPL37A (Large ribosomal subunit protein eL43, UniProt P61513), 1 copy
- RPL37 (Large ribosomal subunit protein eL37, UniProt P61927), 1 copy
- RPL7A (Large ribosomal subunit protein eL8, UniProt P62424)
- RPL23A (Large ribosomal subunit protein uL23, UniProt P62750), 1 copy
- RPL23 (Large ribosomal subunit protein uL14, UniProt P62829), 1 copy
- RPL30 (Large ribosomal subunit protein eL30, UniProt P62888), 1 copy
- RPL31 (Large ribosomal subunit protein eL31, UniProt P62899), 1 copy
- RPL10A (Large ribosomal subunit protein uL1, UniProt P62906), 1 copy
- RPL32 (Large ribosomal subunit protein eL32, UniProt P62910), 1 copy
- RPL11 (Large ribosomal subunit protein uL5, UniProt P62913), 1 copy
- RPL8 (Large ribosomal subunit protein uL2, UniProt P62917)
- RPL41 (Small ribosomal subunit protein eS32, UniProt P62945), 1 copy
- UBA52 (Ubiquitin-ribosomal protein eL40 fusion protein, UniProt P62987), 1 copy
- RPL38 (Large ribosomal subunit protein eL38, UniProt P63173), 1 copy
- RPL24 (Large ribosomal subunit protein eL24, UniProt P83731), 1 copy
- RPL19 (Large ribosomal subunit protein eL19, UniProt P84098), 1 copy
- RPL18A (Large ribosomal subunit protein eL20, UniProt Q02543), 1 copy
- RPL6 (Large ribosomal subunit protein eL6, UniProt Q02878), 1 copy
- RPL18 (Large ribosomal subunit protein eL18, UniProt Q07020), 1 copy
- RPL39L (Ribosomal protein eL39-like 2, UniProt Q96EH5), 1 copy
- RPL10L (Ribosomal protein uL16-like, UniProt Q96L21), 1 copy
- RPL36 (Large ribosomal subunit protein eL36, UniProt Q9Y3U8), 1 copy
- RNA URS00000F9D45_9606
- RNA URS000075D341_9606
- RNA URS0000ABD82A_9606
- one of RPL22 (Large ribosomal subunit protein eL22, UniProt P35268), RPL22L1 (Ribosomal protein eL22-like, UniProt Q6P5R6), 1 copy
- one of RPL36AL (Ribosomal protein eL42-like, UniProt Q969Q0), RPL36A (Large ribosomal subunit protein eL42, UniProt P83881), 1 copy
- one of RPL26L1 (Ribosomal protein uL24-like, UniProt Q9UNX3), RPL26 (Large ribosomal subunit protein uL24, UniProt P61254), 1 copy

hu.MAP: huMAP3_08882.1
Evidence: biological system reconstruction evidence based on inference from background scientific knowledge used in manual assertion (ECO:0005547)
References: PMID 30075139, PMID 25901680

Complex: 60S cytosolic large ribosomal subunit, testis-specific variant
Complex Portal accession: CPX-7664
Also called: LSU

Component of the ribosome, the site of protein biosynthesis resulting from translation of messenger RNA (mRNA). Responsible for the catalytic activity of the ribosome, the peptidyltransferase activity required to catalyze peptide bond formation. The nascent polypeptides leave the ribosome through a tunnel in the large subunit and interact with protein factors that function in enzymatic processing, targeting, and the membrane insertion of nascent chains at the exit of the ribosomal tunnel. This variant is found only in the testis and regulates the folding of a subset of male germ-cell-specific proteins that are essential for the formation of sperm.

Properties: The human ribosome (80S) has a molecular weight of 4.3 MDa: the large subunit (60S) consists of 28S, 5S and 5.8S rRNAs and 47 ribonucleproteins (RPs), while the small subunit (40S) (CPX-5223) possesses a single 18S rRNA chain and 33 RPs. A distinct lateral protuberance called the stalk is located on the large ribosomal subunit and plays a central role in the ribosome-mediated stimulation of translation factor-dependent GTP hydrolysis. The 5 acidic ribosomal P-proteins form the pentameric stalk. The testis-specific variant features a ribosomal polypeptide exit tunnel of distinct size and charge states Unlike yeast, in which the majority of RPs have paralogs due to genome duplications, only a few of RPs have paralogs in human. Ribosome heterogeneity is not unique to the protein components of the ribosome: it can also occur at the level of rRNA. The rRNAs are encoded by multiple copies of ribosomal DNA (rDNA) on different chromosomes. Distinct rRNA usage has been suggested to correlate with different developmental stages.

Gene Ontology: cytosolic large ribosomal subunit (GO:0022625); cytoplasm (GO:0005737); translation regulator activity (GO:0045182); peptidyltransferase activity (GO:0000048); cytoplasmic translation (GO:0002181); spermatogenesis (GO:0007283)